2 reactions in ModelSEED biochemistry, ordered through shared intermediates.

1. Isopentenyldiphosphate + Farnesyldiphosphate => PPi + trans,trans,cis-Geranylgeranyl diphosphate
  Farnesyl diphosphate:Isopentenyl diphosphate farnesyl cistransferase, rxn03843; EC 2.5.1.-
2. Isopentenyldiphosphate => PPi
  rubber allyltransferase, rxn17638; EC 2.5.1.-, 2.5.1.20

The MetaCyc pathway above is rubber biosynthesis.
Classes: Terpenoid Biosynthesis; Secondary Metabolite Biosynthesis